FabT regulon
Lactobacillus rhamnosus GG, RegPrecise 3

Biological process: Fatty acid biosynthesis
Effector: Long-chain acyl-ACP
Regulator family: MarR
Regulator locus tag: LGG_02121
Regulog: FabT - Lactobacillaceae
Regulator type: Transcription factor
Regulation mode: repressor
Size: 13 genes in 2 operons
Method: comparative genomics reconstruction; positions are relative to the first gene's start codon

Regulated operons:
- fabT-fabH-acpP-fabK-fabD-fabG-fabF-accB-fabZ-accC-accD-accA. Site: ACTTTGAGTATCAAATC at -39 (score 5.9). Genes: fabT (LGG_02121): Fatty acid biosynthesis transcriptional regulator FabT, MarR family; fabH (LGG_02120): 3-oxoacyl-[acyl-carrier-protein] synthase, KASIII (EC 2.3.1.41); acpP (LGG_02119): Acyl carrier protein; fabK (LGG_02118): Enoyl-[acyl-carrier-protein] reductase [FMN] (EC 1.3.1.9); fabD (LGG_02117): Malonyl CoA-acyl carrier protein transacylase (EC 2.3.1.39); fabG (LGG_02116): 3-oxoacyl-[acyl-carrier protein] reductase (EC 1.1.1.100); fabF (LGG_02115): 3-oxoacyl-(acyl-carrier-protein) synthase; accB (LGG_02114): Biotin carboxyl carrier protein of acetyl-CoA carboxylase (EC 6.4.1.2); fabZ (LGG_02113): (3R)-hydroxymyristoyl-[acyl carrier protein] dehydratase (EC 4.2.1.-); accC (LGG_02112): Biotin carboxylase of acetyl-CoA carboxylase (EC 6.3.4.14); accD (LGG_02111): Acetyl-coenzyme A carboxyl transferase beta chain (EC 6.4.1.2); accA (LGG_02110): Acetyl-coenzyme A carboxyl transferase alpha chain (EC 6.4.1.2).
- fabA. Site: GCTTTGAACATCCAATT at -141 (score 5.4). Genes: fabA (LGG_02122): (3R)-hydroxymyristoyl-[acyl carrier protein] dehydratase (EC 4.2.1.-).
